EC 3.2.2.9: adenosylhomocysteine nucleosidase (BRENDA) (part 2 of 4)
Reaction: S-adenosyl-L-homocysteine + H2O = S-(5-deoxy-D-ribos-5-yl)-L-homocysteine + adenine
KM in Escherichia coli: 5.4 mM for 5'-methylthioadenosine [Duerre 1962, Duerre 1971]; 9 mM for S-adenosylhomocysteine [Duerre 1962, Duerre 1971]; 0.00031 mM for 5'-methylthioadenosine [Ferro 1976]; 0.0004 mM for 5'-methylthioadenosine [Della Ragione 1985, Cornell 1996a]; 0.0043 mM for S-adenosylhomocysteine [Della Ragione 1985]; 0.0043 mM for S-adenosyl-L-homocysteine (in 50 mM potassium phosphate buffer, pH 7.0, at 37°C) [Della Ragione 1985]; 0.00043 mM for 5'-methylthioadenosine [Cornell 1996b]; 0.00143 mM for 5'-methylthioadenosine (rMTAN-8, truncated enzyme, lacking first 8 amino acids) [Cornell 1996b]; 0.00083 mM for 5'-methylthioadenosine [Allart 1998]; 0.00045 mM for 5'-methylthioadenosine (recombinant nucleosidase) [Cornell 1998]; 0.00053 mM for 5'-methylthioadenosine (native nucleosidase) [Cornell 1998]; 0.0008 mM for 5'-methylthioadenosine (21°C, pH 7.0, wild-type enzyme) [Lee 2005a]; 0.001 mM for S-adenosyl-L-homocysteine (21°C, pH 7.0, mutant enzyme M9A) [Lee 2005a]; 0.0013 mM for S-adenosyl-L-homocysteine (21°C, pH 7.0, wild-type enzyme) [Lee 2005a]; 0.0014 mM for 5'-methylthioadenosine (21°C, pH 7.0, mutant enzyme M9A) [Lee 2005a]; 0.0017 mM for 5'-methylthioadenosine (21°C, pH 7.0, mutant enzyme F207A) [Lee 2005a]; 0.0017 mM for S-adenosyl-L-homocysteine (21°C, pH 7.0, mutant enzyme S196A) [Lee 2005a]; 0.0017 mM for S-adenosyl-L-homocysteine (21°C, pH 7.0, mutant enzyme Y107F) [Lee 2005a]; 0.0019 mM for S-adenosyl-L-homocysteine (21°C, pH 7.0, mutant enzyme S76A) [Lee 2005a]; 0.0019 mM for S-adenosyl-L-homocysteine (21°C, pH 7.0, mutant enzyme V102A) [Lee 2005a]; 0.002 mM for S-adenosyl-L-homocysteine (21°C, pH 7.0, mutant enzyme R193A) [Lee 2005a]; 0.0022 mM for 5'-methylthioadenosine (21°C, pH 7.0, mutant enzyme Y107F) [Lee 2005a]; 0.0027 mM for 5'-methylthioadenosine (21°C, pH 7.0, mutant enzyme S76A) [Lee 2005a]; 0.0028 mM for S-adenosyl-L-homocysteine (21°C, pH 7.0, mutant enzyme F105A) [Lee 2005a]; 0.0029 mM for 5'-methylthioadenosine (21°C, pH 7.0, mutant enzyme S196A) [Lee 2005a]; 0.003 mM for 5'-methylthioadenosine (21°C, pH 7.0, mutant enzyme V102A) [Lee 2005a]; 0.0032 mM for 5'-methylthioadenosine (21°C, pH 7.0, mutant enzyme R193A) [Lee 2005a]; 0.0033 mM for 5'-methylthioadenosine (21°C, pH 7.0, mutant enzyme F105A) [Lee 2005a]; 0.0037 mM for S-adenosyl-L-homocysteine (21°C, pH 7.0, mutant enzyme I50A) [Lee 2005a]; 0.0055 mM for S-adenosyl-L-homocysteine (21°C, pH 7.0, mutant enzyme F207A) [Lee 2005a]; 0.0071 mM for 5'-methylthioadenosine (21°C, pH 7.0, mutant enzyme I50A) [Lee 2005a]
KM in Escherichia coli: 0.022 mM for 5'-methylthioadenosine (21°C, pH 7.0, mutant enzyme F151A) [Lee 2005a]; 0.034 mM for 5'-methylthioadenosine (21°C, pH 7.0, mutant enzyme M173A) [Lee 2005a]; 0.037 mM for S-adenosyl-L-homocysteine (21°C, pH 7.0, mutant enzyme F151A) [Lee 2005a]; 0.49 mM for S-adenosyl-L-homocysteine (21°C, pH 7.0, mutant enzyme M173A) [Lee 2005a]; 0.43 mM for 5'-methylthioadenosine (pH 7.5, 25°C) [Singh 2006]; 1.3 mM for S-adenosyl-L-homocysteine (pH 7.5, 25°C) [Singh 2006]; 0.0053 mM for S-adenosyl-L-homocysteine (recombinant enzyme, in 50 mM potassium phosphate, pH 7.0) [Siu 2008b]; kinetics and thermodynamics of wild-type and mutant enzyme, overview [Siu 2011]; 0.00173 mM for 5'-methylthioadenosine (37°C, pH 7.0) [Han 2017]
kcat in Escherichia coli: 0.001 s-1 for S-adenosyl-L-homocysteine (21°C, pH 7.0, mutant enzyme M9A) [Lee 2005a]; 0.0017 s-1 for S-adenosyl-L-homocysteine (21°C, pH 7.0, mutant enzyme Y107F) [Lee 2005a]; 0.0019 s-1 for S-adenosyl-L-homocysteine (21°C, pH 7.0, mutant enzyme S76A) [Lee 2005a]; 0.0019 s-1 for S-adenosyl-L-homocysteine (21°C, pH 7.0, mutant enzyme V102A) [Lee 2005a]; 0.002 s-1 for S-adenosyl-L-homocysteine (21°C, pH 7.0, mutant enzyme R193A) [Lee 2005a]; 0.0028 s-1 for S-adenosyl-L-homocysteine (21°C, pH 7.0, mutant enzyme F105A) [Lee 2005a]; 0.0037 s-1 for S-adenosyl-L-homocysteine (21°C, pH 7.0, mutant enzyme I50A) [Lee 2005a]; 0.0055 s-1 for S-adenosyl-L-homocysteine (21°C, pH 7.0, mutant enzyme F207A) [Lee 2005a]; 0.13 s-1 for 5'-methylthioadenosine (21°C, pH 7.0, mutant enzyme F207A) [Lee 2005a]; 0.14 s-1 for S-adenosyl-L-homocysteine (21°C, pH 7.0, mutant enzyme F151A) [Lee 2005a]; 0.14 s-1 for S-adenosyl-L-homocysteine (21°C, pH 7.0, mutant enzyme S196A) [Lee 2005a]; 0.23 s-1 for 5'-methylthioadenosine (21°C, pH 7.0, mutant enzyme S196A) [Lee 2005a]; 0.31 s-1 for S-adenosyl-L-homocysteine (21°C, pH 7.0, mutant enzyme F207A) [Lee 2005a]; 0.37 s-1 for 5'-methylthioadenosine (21°C, pH 7.0, mutant enzyme F151A) [Lee 2005a]; 0.37 s-1 for S-adenosyl-L-homocysteine (21°C, pH 7.0, mutant enzyme M9A) [Lee 2005a]; 0.49 s-1 for S-adenosyl-L-homocysteine (21°C, pH 7.0, mutant enzyme M173A) [Lee 2005a]; 0.63 s-1 for 5'-methylthioadenosine (21°C, pH 7.0, mutant enzyme M9A) [Lee 2005a]; 0.72 s-1 for 5'-methylthioadenosine (21°C, pH 7.0, mutant enzyme M173A) [Lee 2005a]; 0.8 s-1 for S-adenosyl-L-homocysteine (21°C, pH 7.0, mutant enzyme M173A) [Lee 2005a]; 0.93 s-1 for S-adenosyl-L-homocysteine (21°C, pH 7.0, mutant enzyme S76A) [Lee 2005a]; 1.2 s-1 for S-adenosyl-L-homocysteine (21°C, pH 7.0, mutant enzyme R193A) [Lee 2005a]; 1.3 s-1 for 5'-methylthioadenosine (21°C, pH 7.0, mutant enzyme S76A) [Lee 2005a]; 1.5 s-1 for 5'-methylthioadenosine (21°C, pH 7.0, mutant enzyme R193A) [Lee 2005a]; 1.8 s-1 for S-adenosyl-L-homocysteine (21°C, pH 7.0, mutant enzyme I50A) [Lee 2005a]; 2 s-1 for S-adenosyl-L-homocysteine (21°C, pH 7.0, mutant enzyme Y107F) [Lee 2005a]; 2.5 s-1 for 5'-methylthioadenosine (21°C, pH 7.0, mutant enzyme Y107F) [Lee 2005a]; 2.6 s-1 for S-adenosyl-L-homocysteine (21°C, pH 7.0, wild-type enzyme) [Lee 2005a]; 3 s-1 for 5'-methylthioadenosine (21°C, pH 7.0, mutant enzyme I50A) [Lee 2005a]; 3 s-1 for 5'-methylthioadenosine (21°C, pH 7.0, wild-type enzyme) [Lee 2005a]
kcat in Escherichia coli: 7.5 s-1 for S-adenosyl-L-homocysteine (21°C, pH 7.0, mutant enzyme F105A) [Lee 2005a]; 9.1 s-1 for S-adenosyl-L-homocysteine (21°C, pH 7.0, mutant enzyme V102A) [Lee 2005a]; 10.2 s-1 for 5'-methylthioadenosine (21°C, pH 7.0, mutant enzyme F105A) [Lee 2005a]; 10.2 s-1 for 5'-methylthioadenosine (21°C, pH 7.0, mutant enzyme V102A) [Lee 2005a]; 2.1 s-1 for S-adenosyl-L-homocysteine (pH 7.5, 25°C) [Singh 2006]; 4 s-1 for 5'-methylthioadenosine (pH 7.5, 25°C) [Singh 2006]; 0.45 s-1 for S-adenosyl-L-homocysteine (recombinant enzyme, in 50 mM potassium phosphate, pH 7.0) [Siu 2008b]
Specific activity in Escherichia coli: 3.75 µmol/min/mg (substrate S-adenosyl-L-homocysteine) [Duerre 1962]; 9.93 µmol/min/mg [Ferro 1976]; 3.6 µmol/min/mg [Duerre 1971]; 0.0152 µmol/min/mg (crude extract, with S-adenosyl-L-homocysteine as substrate, in 50 mM potassium phosphate buffer, pH 7.0, at 37°C) [Della Ragione 1985]; 156 µmol/min/mg (substrate S-adenosyl-L-homocysteine) [Della Ragione 1985]; 156 µmol/min/mg (after 9810fold purification, with S-adenosyl-L-homocysteine as substrate, in 50 mM potassium phosphate buffer, pH 7.0, at 37°C) [Della Ragione 1985]; 373 µmol/min/mg (substrate 5'-methylthioadenosine) [Della Ragione 1985]; enzyme-coupled continuous spectrophotometric assay to quantitatively characterize S-adenosyl-L-methionine (AdoMet/SAM)-dependent methyltransferase activity. In this assay, S-adenosyl-L-homocysteine, the transmethylation product of AdoMet-dependent methyltransferases, is hydrolyzed to S-ribosylhomocysteine and adenine by recombinant S-adenosylhomocysteine/5'-methylthioadenosine nucleosidase. Subsequently, adenine generated from AdoHcy is further hydrolyzed to hypoxanthine and ammonia by recombinant adenine deaminase [Dorgan 2006]
Function in Escherichia coli: metabolism (5'-methylthioadenosine/S-adenosylhomocysteine nucleosidase plays a key role in the methionine-recycling pathway of bacteria and plants) [Siu 2011]; physiological function (the enzyme is involved in the synthesis of 4,5-dihdroxy-2,3-pentanedione from methionine. S-adenosyl-L-homocysteine hydrolysis by MTA/SAH nucleosidase yields S-(5-deoxy-D-ribos-5-yl)-L-homocysteine, a precursor of autoinducer-2 synthesis, a quorum-sensing signal that governs a variety of bacterial phenotypes such as virulence and biofilm formation) [Parveen 2011]; physiological function (deletion of the SAHN gene abolishes the production of the quorum sensing signal AI-2 and biofilm formation) [Han 2017]
Variants in Escherichia coli: D197A (enzyme is inactive with 5'-methylthioadenosine and S-adenosyl-L-homocysteine) [Lee 2005a]; D197N (enzyme is inactive with 5'-methylthioadenosine and S-adenosyl-L-homocysteine) [Lee 2005a]; E12A (enzyme is inactive with 5'-methylthioadenosine and S-adenosyl-L-homocysteine) [Lee 2005a]; E12Q (enzyme is inactive with 5'-methylthioadenosine and S-adenosyl-L-homocysteine) [Lee 2005a]; E174A (enzyme is inactive with 5'-methylthioadenosine and S-adenosyl-L-homocysteine) [Lee 2005a]; E174Q (enzyme is inactive with 5'-methylthioadenosine and S-adenosyl-L-homocysteine) [Lee 2005a]; F105A (kcat/Km for 5'-methylthioadenosine is 87.4% of wild-type value, kcat/Km for S-adenosyl-L-homocysteine is 128% of wild-type value) [Lee 2005a]; F151A (kcat/Km for 5'-methylthioadenosine is 0.5% of wild-type value kcat/Km for S-adenosyl-L-homocysteine is 0.2% of wild-type value) [Lee 2005a]; F207A (kcat/Km for 5'-methylthioadenosine is 2.2% of wild-type value, kcat/Km for S-adenosyl-L-homocysteine is 2.7% of wild-type value) [Lee 2005a]; I50A (kcat/Km for 5'-methylthioadenosine is 11.8% of wild-type value, kcat/Km for S-adenosyl-L-homocysteine is 23.3% of wild-type value) [Lee 2005a]; M173A (kcat/Km for 5'-methylthioadenosine is 0.6% of wild-type value, kcat/Km for S-adenosyl-L-homocysteine is 0.1% of wild-type value) [Lee 2005a]; M9A (kcat/Km for 5'-methylthioadenosine is 12.6% of wild-type value, kcat/Km for S-adenosyl-L-homocysteine is 18.6% of wild-type value) [Lee 2005a]; R193A (kcat/Km for 5'-methylthioadenosine is 12.9% of wild-type value, kcat/Km for S-adenosyl-L-homocysteine is 28.1% of wild-type value) [Lee 2005a]; S196A (kcat/Km for 5'-methylthioadenosine is 2.3% of wild-type value kcat/Km for S-adenosyl-L-homocysteine is 4% of wild-type value) [Lee 2005a]; S76A (kcat/Km for 5'-methylthioadenosine is 13.4% of wild-type value, kcat/Km for S-adenosyl-L-homocysteine is 22.9% of wild-type value) [Lee 2005a]; V102A (kcat/Km for 5'-methylthioadenosine is 95% of wild-type value, kcat/Km for S-adenosyl-L-homocysteine is 233% of wild-type value) [Lee 2005a]; Y107F (kcat/Km for 5'-methylthioadenosine is 32.2% of wild-type value, kcat/Km for S-adenosyl-L-homocysteine is 58.1% of wild-type value) [Lee 2005a]; E174Q (site-directed mutagenesis, structure comparison with the wild-type enzyme) [Siu 2011]
Subunits in Escherichia coli: structure comparison of MTAN from Escherichia coli with the isozyme AtMTAN1 of Arabidopsis thaliana, overview [Siu 2011]; dimer [Parveen 2011]; homodimer (2 * 26030, calculated from amino acid sequence and acquired by nanoESI-QTOF mass spectrometry) [Wang 2012]
Molecular weight in Escherichia coli: 31000 Da (gel filtration) [Ferro 1976]; 24350 Da (estimation from pfs gene product) [Cornell 1998]; 25000-31000 Da (native MTA/SAH'ase) [Cornell 1998]; 26000 Da (SDS-PAGE) [Cornell 1998]; 26030 Da (2 * 26030, calculated from amino acid sequence and acquired by nanoESI-QTOF mass spectrometry) [Wang 2012]
pH optimum in Escherichia coli: 5.5-7 [Walker 1975]; 6.5 (optimal pH for both natural substrates, 5'-methylthioadenosine and S-adenosyl-L-homocysteine, with little variation from pH 5.7-7.1) [Duerre 1962, Duerre 1971]; 7.5 (assay at) [Siu 2011]
pH range in Escherichia coli: 4-8.5 [Duerre 1962]; 5-8.5 [Allart 1998, Allart 1999]
Temperature optimum in Escherichia coli: 37-45 °C [Cornell 1996b]
Temperature range in Escherichia coli: 60 °C (rapidly inactivated after exposure for 15 min) [Della Ragione 1985]
Thermal stability in Escherichia coli: 60 °C (rapidly inactivated after exposure for 15 min) [Della Ragione 1985]; 60 °C (the enzyme is rapidly inactivated after exposure for 15 min at 60°C) [Della Ragione 1985]; 4-55 °C (significant substrate conversion is seen even at 4°C. Activity is also seen at higher temperatures than 45°C, however the enzyme is rapidly inactivated (about 90%) after incubation at 55°C for 10 min) [Cornell 1996b]; 55 °C (enzyme rapidly inactivated after 10 min at 55°C) [Cornell 1996b]; 66 °C (Tm-value for mutant enzyme S196A and F105A) [Lee 2005a]; 67 °C (Tm-value for mutant enzymeV102A and Y107F) [Lee 2005a]; 68 °C (Tm-value for wild-type enzyme and mutant enzyme F151A) [Lee 2005a]; 70 °C (Tm-value for mutant enzymeS76A) [Lee 2005a]; 71 °C (Tm-value for mutant enzyme M173A and M9A) [Lee 2005a]; 72 °C (Tm-value for mutant enzyme R193A and F207A) [Lee 2005a]; 75 °C (Tm-value for mutant enzyme I50A) [Lee 2005a]
Stability in Escherichia coli: unstable in solution of low ionic strength [Duerre 1962, Duerre 1971]
Storage in Escherichia coli: 0°C, loses 50% activity in 48 h, -20°C very unstable, lost nearly all activity when stored for 1 week [Duerre 1962]; -20°, repeatedly frozen and thawed without loss of activity over a 9 months period, upon storage at 4°C only 50% of activity retained after 3 weeks [Ferro 1976]; 0°C, 0.1 M phosphate buffer containing 0.009 M 2-mercaptoethanol and 0.0005 M EDTA stable for 2 weeks, retains 80% of its total activity after 2 weeks at -40°C [Duerre 1971]; -20°C, 50 mM potassium phosphate buffer (pH 7.0), at least 2 months, no significant loss of activity [Della Ragione 1985]
Crystal structure in Escherichia coli: in complex with transition state analog formycin A and with substrate analog 5-methylthiotubercidin [Lee 2003]; hanging-drop vapor diffusion method. Three structures along the reaction coordinate of 5'-methylthioadenosine/S-adenosylhomocysteine nucleosidase are solved: Asp197Asn 5'-methylthioadenosine/S-adenosylhomocysteine nucleosidase/5'-methylthioadenosine complex, Glu12Gln 5'-methylthioadenosine/S-adenosylhomocysteine nucleosidase/5-methylthioribose/adenine complex, and wild-type 5'-methylthioadenosine/S-adenosylhomocysteine nucleosidase/glycerol complex. These structures provide insight into the conformational flexibility of the enzyme and nucleoside during catalysis [Lee 2005b]; enzyme in complex with transition state analogue methylthio-4'-deaza-1'-aza-2'-deoxy-1'-(9-methylene)-immucillin-A. Enzyme forms a dimer with the methylthio group in a flexible hydrophobic pocket [Singh 2006]; in complex with the transition-state analogue formycin A, hanging drop vapour diffusion method, using 50 mM potassium phosphate with 20% (w/v) PEG 8000 [Siu 2008b]
Cloning in Escherichia coli: expressed in Escherichia coli Top10F' cells [Cornell 1996b]; gene encoding the enzyme cloned and recombinant MTA/SAH nucleosidase rMTAN expressed [Cornell 1996b]; pfs gene cloned and expressed in pCRII using PCR, subcloned into pAL781 [Cornell 1998]; expression with His-tag [Dorgan 2006]; expression in Escherichia coli [Singh 2006, Guianvarch 2006, Han 2017]; overexpression of wild-type and mutant His-tagged enzyme in strain BL21(DE3) [Siu 2011]
Purification in Escherichia coli: 160-fold [Duerre 1962]; 220-fold [Ferro 1976]; 9800-fold [Della Ragione 1985]; ammonium sulfate precipitation, DEAE-Sephadex gel filtration, hydroxyapatite column chromatography, S-formycinylhomocysteine-Sepharose column chromatography, and Sephacryl S-200 gel filtration [Della Ragione 1985]; rMTAN, recombinant MTA/SAH nucleosidase [Cornell 1996b]; Ni-NTA Superflow resin column chromatography and Superdex-200 gel filtration [Siu 2008b]; recombinant wild-type and mutant His-tagged MTAN from strain BL21(DE3) by nickel affinity chromatography [Siu 2011]; Ni-NTA column chromatography [Longshaw 2010]
Application in Escherichia coli: medicine (potential target for chemotherapeutic intervention, nucleoside analogues which inhibit the nucleosidase could kill invading microorganisms by perturbing methylation processes and polyamine levels) [Cornell 1996a, Cornell 1996b, Cornell 1998]; medicine (5'-methylthioadenosine/S-adenosylhomocysteine nucleosidase is thought to be an ideal target for therapeutic drug design as the enzyme is present in many microbes but not in mammals. The inhibition of MTAN leads to a build-up of toxic byproducts that affect various microbial pathways such as quorum sensing, biological methylation, polyamine biosynthesis, and methionine recycling. The design of nucleosidase-specific inhibitors is complicated by its structural similarity to the human MTA phosphorylase. Structural comparison of 5'-methylthioadenosine phosphorylase and MTA/AdoHcy nucleosidase explains substrate preferences and identifies regions exploitable for inhibitor design) [Lee 2004]; analysis (enzyme-coupled continuous spectrophotometric assay to quantitatively characterize S-adenosyl-L-methionine (AdoMet/SAM)-dependent methyltransferase activity. In this assay, S-adenosyl-L-homocysteine, the transmethylation product of AdoMet-dependent methyltransferases, is hydrolyzed to S-ribosylhomocysteine and adenine by recombinant S-adenosylhomocysteine/5'-methylthioadenosine nucleosidase. Subsequently, adenine generated from AdoHcy is further hydrolyzed to hypoxanthine and ammonia by recombinant adenine deaminase. Application of the assay to other enzymes that produce S-adenosylhomocysteine) [Dorgan 2006]; analysis (adaptation of an enzyme-coupled colorimetric assay based on the quantification of homocysteine produced from S-adenosyl-L-homocysteine in presence of enzyme and S-ribosylhomocysteinase to cyclopropane fatty acid synthase for high-throughput screening of compound libraries) [Guianvarch 2006]; medicine (inhibitors of methylthioadenosine/S-adenosylhomocysteine nucleosidase are anti-infective drugs against various bacterial pathogens) [Parveen 2011]
Names used in Escherichia coli: nucleosidase [Duerre 1962]; 5'-methylthioadenosine nucleosidase [Ferro 1976]; adoHcy/MTA nucleosidase [Della Ragione 1985]; S-adenosylhomocysteine/5'-methylthioadenosine nucleosidase [Della Ragione 1985]; 5'-methylthioadenosine/S-adenosylhomocysteine nucleosidase [Cornell 1996b, Singh 2005a, Singh 2005b, Lee 2005b]; MKIGIIGA [Cornell 1996b]; MTA/SAH nucleosidase [Cornell 1996b, Siu 2011, Parveen 2011]; MTAN [Cornell 1996b, Lee 2004, Singh 2005a, Lee 2005b, Siu 2011, Longshaw 2010, Clinch 2012, Wang 2012]; (adoHcy)/methylthioadenosine nucleosidase [Allart 1998]; adoHcy/MeSAdo nucleosidase [Allart 1998]; adenosylhomocysteine/methylthioadenosine nucleosidase [Allart 1999]; 5'-methylthioadenosine/S-adenosylhomocysteine [Lee 2004]; MTA/AdoHcy nucleosidase [Lee 2004, Lee 2005b]; 5-methylthioadenosine/S-adenosylhomocysteine nucleosidase [Siu 2008b, Siu 2011]; MTAN (MTAN is a dual substrate-specific enzyme that irreversibly hydrolyzes the glycosidic bond of 5'-methylthioadenosine or S-adenosyl-L-homocysteine) [Siu 2008b]; 5'-methylthioadenosine/S-adenosylhomocysteine nucleosidase (dual substrate enzyme) [Longshaw 2010]; methylthioadenosine/S-adenosylhomocysteine nucleosidase [Parveen 2011, Clinch 2012, Wang 2012]; Pfs [Parveen 2011]; MtnN [Han 2017]; SAHN [Han 2017]

Protein in Arabidopsis thaliana: MTN1 (Q9T0I8) [Siu 2008a]; MTN2 (Q7XA67) (isozyme AtMTAN2) [Park 2009]; MTN1 (Q9T0I8) (MTN1 (Q9T0I8): putative; isozymes AtMTAN1 and AtMTAN2) [Siu 2011]; ecotype Columbia [Buerstenbinder 2010]
Natural substrates and products in Arabidopsis thaliana: S-adenosyl-L-homocysteine + H2O -> S-(5-deoxy-D-ribos-5-yl)-L-homocysteine + adenine [Siu 2008a, Park 2009, Siu 2011, Buerstenbinder 2010]; S-adenosyl-L-homocysteine + H2O -> adenine + 5-ribosyl-L-homocysteine (isozyme AtMTAN2 shows markedly broad substrate specificity for hydrolysis of S-adenosyl-L-homocysteine, while isozyme AtMTAN1 does not) [Park 2009]; MTAN is dual-substrate specific and is responsible for the hydrolysis of 5'-methylthioadenosine and S-adenosylhomocysteine to adenine and their corresponding thioriboses [Siu 2011]; S-adenosyl-L-homocysteine + H2O -> adenine + 5-ribosyl-L-homocysteine (substrate of isozyme AtMTAN2, isozyme AtMTAN1 can bind but not hydrolyze S-adenosyl-L-homocysteine) [Siu 2011]; 5'-methylthioadenosine + H2O -> 5-methylthio-D-ribose + adenine [Buerstenbinder 2010]
Substrates and products in Arabidopsis thaliana: 5'-butylthioadenosine + H2O -> adenine + 5-butylthio-D-ribose (24% activity compared to 5'-methylthioadenosine) [Siu 2008a]; 5'-chloroadenosine + H2O -> adenine + 5-chloro-D-ribose (13% activity compared to 5'-methylthioadenosine) [Siu 2008a]; 5'-ethylthioadenosine + H2O -> adenine + 5-ethylthio-D-ribose (42% activity compared to 5'-methylthioadenosine) [Siu 2008a]; 5'-iodoadenosine + H2O -> adenine + 5-iodo-D-ribose (17% activity compared to 5'-methylthioadenosine) [Siu 2008a]; 5'-isobutylthioadenosine + H2O -> adenine + 5-isobutylthio-D-ribose (32% activity compared to 5'-methylthioadenosine) [Siu 2008a]; 5'-methylthioadenosine + H2O -> 5-methylthio-D-ribose + adenine (100% activity) [Siu 2008a]; 5'-phenylthioadenosine + H2O -> adenine + 5-phenylthio-D-ribose (39% activity compared to 5'-methylthioadenosine) [Siu 2008a]; adenosine + H2O -> adenine + D-ribose (6% activity compared to 5'-methylthioadenosine) [Siu 2008a]; S-adenosyl-L-homocysteine + H2O -> adenine + S-ribosyl-L-homocysteine (14% activity compared to 5'-methylthioadenosine) [Siu 2008a]; substrate specificities of isozymes, both isozymes are active with S-methyl-5'-thioadenosine, EC 3.2.2.16, overview [Park 2009]; dynamics are an important factor in substrate selection in MTAN, overview. Constricted 5'-alkylthio binding site of isozymes AtMTAN1 and AtMTAN2, the isozymes are also active with S-methyl-5'-thioadenosine, EC 3.2.2.16, overview. Substrate binding induces a favourable entropic change in AtMTAN1. Usage of a xanthine oxidase-coupled spectrophotometric assay: for each molecule of adenine oxidized, two molecules of 2-(4-iodophenyl)-3-(4-nitrophenyl)-5-phenyltetrazolium chloride (INT) are reduced to formazan, a coloured product that absorbs at 470 nm [Siu 2011]
Activators (+) in Arabidopsis thaliana: 5'-methylthioadenosine (enzyme activity is induced by 5'-methylthioadenosine) [Buerstenbinder 2010]
KM in Arabidopsis thaliana: 0.0034 mM for 5'-methylthioadenosine (in 100 mM sodium phosphate buffer, pH 7.0) [Siu 2008a]; 0.2009 mM for S-adenosyl-L-homocysteine (in 100 mM sodium phosphate buffer, at pH 8.0 and 37°C) [Park 2009]; kinetics and thermodynamics of wild-type and mutant enzyme, overview [Siu 2011]
kcat in Arabidopsis thaliana: 2 s-1 for 5'-methylthioadenosine (in 100 mM sodium phosphate buffer, pH 7.0) [Siu 2008a]
Specific activity in Arabidopsis thaliana: 0.9 µmol/min/mg (using S-adenosyl-L-homocysteine as substrate, at pH 6.0 and 22°C) [Siu 2008a]; amide proton exchange rates of isozyme AtMTAN1 [Siu 2011]
Function in Arabidopsis thaliana: metabolism (5'-methylthioadenosine/S-adenosylhomocysteine nucleosidase plays a key role in the methionine-recycling pathway of bacteria and plants) [Siu 2011]; malfunction (single MTN1 or MTN2 knock down mutants do not display an obvious morphological phenotype when grown on sulfur sufficient media or on soil, mtn1-1/mtn2-1 double mutant plants display delayed flowering, produce underdeveloped siliques, and are sterile) [Buerstenbinder 2010]; physiological function (5'-methylthioadenosine nucleosidase is a crucial enzyme of the Yang cycle) [Buerstenbinder 2010]
Source tissue in Arabidopsis thaliana: seedling [Buerstenbinder 2010]
Variants in Arabidopsis thaliana: E202Q (inactive) [Siu 2011]; E202Q (site-directed mutagenesis, structure comparison with the wild-type enzyme) [Siu 2011]
Subunits in Arabidopsis thaliana: x * 27462, isoform MATN2, calculated from amino acid sequence [Siu 2008a]; secondary structure of isozyme AtMTAN2, structure comparison e.g. of a flexible loop, overview. Active site structures and structure modelling, overview [Park 2009]; structure comparison of isozyme AtMTAN1 with the MTAN from Escherichia coli, overview [Siu 2011]; x * 28000, SDS-PAGE [Buerstenbinder 2010]
Molecular weight in Arabidopsis thaliana: 27462 Da (x * 27462, isoform MATN2, calculated from amino acid sequence) [Siu 2008a]; 28000 Da (x * 28000, SDS-PAGE) [Buerstenbinder 2010]
pH optimum in Arabidopsis thaliana: 6 [Siu 2008a]; 7.5 (assay at) [Siu 2011]
Thermal stability in Arabidopsis thaliana: 74 °C (the melting temperature is 74°C) [Siu 2011]
Crystal structure in Arabidopsis thaliana: hanging drop vapor diffusion method, using 100 mM Bis-Tris (pH 6.5) and 26-32% (w/v) PEG MME 2000 [Park 2009]; isozyme AtMTAN2, X-ray diffraction structure determination and analysis at 2.9 A resolution, molecular replacement, modelling [Park 2009]; isoform MTAN1 in complex with S-adenosyl-L-homocysteine, hanging drop vapor diffusion method, using 0.2 M NH4Cl, 18% (w/v) PEG3350, 15% (v/v) ethylene glycol [Siu 2011]; isozyme AtMTAN1 in complex with S-adenosyl-L-homocysteine, mixing of 0.004 ml of 10 mg/ml protein with 0.002 ml of precipitant solution containing 0.2 M NH4Cl, 18% w/v PEG 3350, 15% v/v ethylene glycol, X-ray diffraction structure determination and analysis at 2.2 A resolution [Siu 2011]
Cloning in Arabidopsis thaliana: expressed in Escherichia coli BL21 Codon+ cells [Siu 2008a]; expressed in Escherichia coli BL21(DE3) RIL cells [Park 2009]; isozyme AtMTAN2, DNA and amino acid sequence determination and analysis, overexpression of isozyme AtMTAN2 in Escherichia coli [Park 2009]; expressed in Escherichia coli BL21 Codon + cells [Siu 2011]; isozyme AtMTAN1, overexpression of wild-type and mutant His-tagged enzymes in Escherichia coli strain BL21(DE3) [Siu 2011]; expressed in Escherichia coli BL21(DE3) cells [Buerstenbinder 2010]
Purification in Arabidopsis thaliana: Ni-NTA agarose column chromatography [Siu 2008a]; glutathione column chromatography, HiTrap Q Sepharose column chromatography, and Superose 12 gel filtration [Park 2009]; recombinant isozyme AtMTAN2 from Escherichia coli to homogeneity [Park 2009]; Ni-NTA affinity column chromatography and gel filtration [Siu 2011]; recombinant His-tagged wild-type and mutant isozymes AtMTAN1 from Escherichia coli strain BL21(DE3) by nickel affinity chromatography [Siu 2011]
Names used in Arabidopsis thaliana: 5'-methylthioadenosine/S-adenosylhomocysteine nucleosidase [Siu 2008a, Siu 2011]; 5'-methylthioadenosine/S-adenosylhomocysteine nucleosidase 2 [Siu 2008a]; MTA/SAH nucleosidase [Siu 2008a, Siu 2011]; MTAN2 [Siu 2008a, Park 2009]; MTAN2 (isoform) [Siu 2008a]; 5'-methylthioadenosine nucleosidase [Park 2009]; 5'-methylthioadenosine nucleosidases [Park 2009]; MTAN [Park 2009, Siu 2011]; 5-methylthioadenosine/S-adenosylhomocysteine nucleosidase [Siu 2011]; MTAN1 (isoform) [Siu 2011]; MTA nucleosidase [Buerstenbinder 2010]; MTN1 (isoform, provides approximately 80% of the total 5'-methylthioadenosine nucleosidase activity) [Buerstenbinder 2010]; MTN2 (isoform) [Buerstenbinder 2010]

References:
[Walker 1975] Walker, R.D.; Duerre, J.A. S-Adenosylhomocysteine metabolism in various species (1975), Can. J. Biochem., 53, 312-319.
[Duerre 1962] Duerre, J.A. A hydrolytic nucleosidase acting on S-adenosylhomocysteine and on 5'-methylthioadenosine (1962), J. Biol. Chem., 237, 3737-3741.
[Ferro 1976] Ferro, A.J.; Barrett, A.; Shapiro, S.K. Kinetic properties and the effect of substrate analogues on 5'-methylthioadenosine nucleosidase from Escherichia coli (1976), Biochim. Biophys. Acta, 438, 487-494.
[Duerre 1971] Duerre, J.A. S-Adenosylhomocysteine nucleosidase (Escherichia coli) (1971), Methods Enzymol., 17, 411-415.
[Della Ragione 1985] Della Ragione, F.; Porcelli, M.; Carteni-Farina, M.; Zappia, V. Escherichia coli S-adenosylhomocysteine/5'-methylthioadenosine nucleosidasepurification, substrate specificity and mechanisms of action (1985), Biochem. J., 232, 335-341.
[Cornell 1996a] Cornell, K.A.; Winter, R.W.; Tower, P.A.; Riscoe, M.K. Affinity purification of 5-methylthioadenosine kinase and 5-methylthioribose/S-adenosylhomocysteine nucleosidase from Klebsiella pneumoniae (1996), Biochem. J., 317, 285-290.
[Cornell 1996b] Cornell, K.A.; Swarts, W.E.; Barry, R.D.; Riscoe, M.K. Characterization of recombinant Escherichia coli 5'-methylthioadenosine/S-adenosylhomocysteine nucleosidase: Analysis of enzymatic activity and substrate specificity (1996), Biochem. Biophys. Res. Commun., 228, 724-732.
[Allart 1998] Allart, B.; Gatel, M.; Guillerm, D.; Guillerm, G. The catalytic mechanism of adenosylhomocysteine/methylthioadenosine nucleosidase from Escherichia coli (1998), Eur. J. Biochem., 256, 155-162.
[Cornell 1998] Cornell, K.A.; Riscoe, M.K. Cloning and expression of Escherichia coli 5'-methylthioadenosine/S-adenosylhomocysteine nucleosidase: Identification of the pfs gene product (1998), Biochim. Biophys. Acta, 1396, 8-14.
[Allart 1999] Allart, B.; Guillerm, D.; Guillerm, G. On the catalytic mechanism of adenosylhomocysteine/methylthioadenosine nucleosidase from E. coli (1999), Nucleosides Nucleotides, 18, 861-862.
[Lee 2003] Lee, J.E.; Cornell, K.A.; Riscoe, M.K.; Howell, P.L. Structure of Escherichia coli 5'-methylthioadenosine/S-adenosylhomocysteine nucleosidase inhibitor complexes provide insight into the conformational changes required for substrate binding and catalysis (2003), J. Biol. Chem., 278, 8761-8770.
[Lee 2004] Lee, J.E.; Settembre, E.C.; Cornell, K.A.; Riscoe, M.K.; Sufrin, J.R.; Ealick, S.E.; Howell, P.L. Structural comparison of MTA phosphorylase and MTA/AdoHcy nucleosidase explains substrate preferences and identifies regions exploitable for inhibitor design (2004), Biochemistry, 43, 5159-5169.
[Lee 2005a] Lee, J.E.; Luong, W.; Huang, D.J.; Cornell, K.A.; Riscoe, M.K.; Howell, P.L. Mutational analysis of a nucleosidase involved in quorum-sensing autoinducer-2 biosynthesis (2005), Biochemistry, 44, 11049-11057.
[Singh 2005a] Singh, V.; Lee, J.E.; Nunez, S.; Howell, P.L.; Schramm, V.L. Transition state structure of 5'-methylthioadenosine/S-adenosylhomocysteine nucleosidase from Escherichia coli and its similarity to transition state analogues (2005), Biochemistry, 44, 11647-11659.
[Singh 2005b] Singh, V.; Evans, G.B.; Lenz, D.H.; Mason, J.M.; Clinch, K.; Mee, S.; Painter, G.F.; Tyler, P.C.; Furneaux, R.H.; Lee, J.E.; Howell, P.L.; Schramm, V.L. Femtomolar transition state analogue inhibitors of 5'-methylthioadenosine/S-adenosylhomocysteine nucleosidase from Escherichia coli (2005), J. Biol. Chem., 280, 18265-18273.
[Lee 2005b] Lee, J.E.; Smith, G.D.; Horvatin, C.; Huang, D.J.; Cornell, K.A.; Riscoe, M.K.; Howell, P.L. Structural snapshots of MTA/AdoHcy nucleosidase along the reaction coordinate provide insights into enzyme and nucleoside flexibility during catalysis (2005), J. Mol. Biol., 352, 559-574.
[Dorgan 2006] Dorgan, K.M.; Wooderchak, W.L.; Wynn, D.P.; Karschner, E.L.; Alfaro, J.F.; Cui, Y.; Zhou, Z.S.; Hevel, J.M. An enzyme-coupled continuous spectrophotometric assay for S-adenosylmethionine-dependent methyltransferases (2006), Anal. Biochem., 350, 249-255.
[Singh 2006] Singh, V.; Shi, W.; Almo, S.C.; Evans, G.B.; Furneaux, R.H.; Tyler, P.C.; Painter, G.F.; Lenz, D.H.; Mee, S.; Zheng, R.; Schramm, V.L. Structure and inhibition of a quorum sensing target from Streptococcus pneumoniae (2006), Biochemistry, 45, 12929-12941.
[Guianvarch 2006] Guianvarch, D.; Drujon, T.; Leang, T.E.; Courtois, F.; Ploux, O. Identification of new inhibitors of E. coli cyclopropane fatty acid synthase using a colorimetric assay (2006), Biochim. Biophys. Acta, 1764, 1381-1388.
[Siu 2008a] Siu, K.K.; Lee, J.E.; Sufrin, J.R.; Moffatt, B.A.; McMillan, M.; Cornell, K.A.; Isom, C.; Howell, P.L. Molecular determinants of substrate specificity in plant 5-methylthioadenosine nucleosidases (2008), J. Mol. Biol., 378, 112-128.
[Siu 2008b] Siu, K.K.; Lee, J.E.; Smith, G.D.; Horvatin-Mrakovcic, C.; Howell, P.L. Structure of Staphylococcus aureus 5-methylthioadenosine/S-adenosylhomocysteine nucleosidase (2008), Acta Crystallogr. Sect. F, 64, 343-350.
[Park 2009] Park, E.Y.; Choi, W.S.; Oh, S.I.; Kim, K.N.; Shin, J.S.; Song, H.K. Biochemical and structural characterization of 5-methylthioadenosine nucleosidases from Arabidopsis thaliana (2009), Biochem. Biophys. Res. Commun., 381, 619-624.
[Siu 2011] Siu, K.K.; Asmus, K.; Zhang, A.N.; Horvatin, C.; Li, S.; Liu, T.; Moffatt, B.; Woods, V.L.; Howell, P.L. Mechanism of substrate specificity in 5-methylthioadenosine/S-adenosylhomocysteine nucleosidases (2011), J. Struct. Biol., 173, 86-98.
[Longshaw 2010] Longshaw, A.I.; Adanitsch, F.; Gutierrez, J.A.; Evans, G.B.; Tyler, P.C.; Schramm, V.L. Design and synthesis of potent sulfur-free transition state analogue inhibitors of 5'-methylthioadenosine nucleosidase and 5'-methylthioadenosine phosphorylase (2010), J. Med. Chem., 53, 6730-6746.
[Parveen 2011] Parveen, N.; Cornell, K.A. Methylthioadenosine/S-adenosylhomocysteine nucleosidase, a critical enzyme for bacterial metabolism (2011), Mol. Microbiol., 79, 7-20.
[Buerstenbinder 2010] Buerstenbinder, K.; Waduwara, I.; Schoor, S.; Moffatt, B.A.; Wirtz, M.; Minocha, S.C.; Oppermann, Y.; Bouchereau, A.; Hell, R.; Sauter, M. Inhibition of 5'-methylthioadenosine metabolism in the Yang cycle alters polyamine levels, and impairs seedling growth and reproduction in Arabidopsis (2010), Plant J., 62, 977-988.
[Clinch 2012] Clinch, K.; Evans, G.B.; Froehlich, R.F.; Gulab, S.A.; Gutierrez, J.A.; Mason, J.M.; Schramm, V.L.; Tyler, P.C.; Woolhouse, A.D. Transition state analogue inhibitors of human methylthioadenosine phosphorylase and bacterial methylthioadenosine/S-adenosylhomocysteine nucleosidase incorporating acyclic ribooxacarbenium ion mimics (2012), Bioorg. Med. Chem., 20, 5181-5187.
[Wang 2012] Wang, S.; Lim, J.; Thomas, K.; Yan, F.; Angeletti, R.H.; Schramm, V.L. A complex of methylthioadenosine/S-adenosylhomocysteine nucleosidase, transition state analogue, and nucleophilic water identified by mass spectrometry (2012), J. Am. Chem. Soc., 134, 1468-1470.
[Han 2017] Han, T.; Li, Y.; Shan, Q.; Liang, W.; Hao, W.; Li, Y.; Tan, X.; Gu, J. Characterization of S-adenosylhomocysteine/Methylthioadenosine nucleosidase on secretion of AI-2 and biofilm formation of Escherichia coli (2017), Microb. Pathog., 108, 78-84 .